Wnt/beta-catenin/TCF signaling pathway
Organism: Homo sapiens
Source: CPAD, pathway

Members (2):
- FZD10, TRIM29